Reaction: Benzyloxycarbonyl-Gln-Gly-Gly (MNXM167191) + N,N-dimethyl-1,4-phenylenediamine (MNXM3664) = NH4(+) (MNXM729302) + Protein N5-alkylglutamine (MNXM732494)
Not balanced or not checked.
Compounds:
- Benzyloxycarbonyl-Gln-Gly-Gly (MNXM167191; sabiorkM:20817)
- N,N-dimethyl-1,4-phenylenediamine (MNXM3664; chebi:15783), C8H12N2, charge 0, SMILES CN(C)C1=CC=C(N)C=C1
- NH4(+) (MNXM729302; chebi:28938), H4N, charge 1, SMILES [H][N+]([H])([H])[H]
- Protein N5-alkylglutamine (MNXM732494; sabiorkM:6755), C6H8N3O3*3, charge 0, SMILES [*]NC(=O)CCC(NC([*])=O)C(=O)N[*]

The same reaction in each source database:
- SABIO-RK: N,N-Dimethyl-1,4-phenylenediamine + Benzyloxycarbonyl-Gln-Gly-Gly = NH3 + Protein N5-alkylglutamine

Names: protein-glutamine gamma-glutamyltransferase
EC numbers: 2.3.2.13 (protein-glutamine gamma-glutamyltransferase)
Source identifiers: SABIO-RK 6833
MetaNetX MNXR132978
